Reaction: 3-Hydroxy fatty acid + H2O = H2O2 + Fatty acid
Not balanced or not checked.
Compounds:
- 3-Hydroxy fatty acid (MNXM728534; keggC:C19861)
- H2O (WATER; mnx:WATER), H2O, charge 0, SMILES [H]O[H]
- H2O2 (MNXM732620; chebi:16240), H2O2, charge 0, SMILES [H]OO[H]
- Fatty acid (MNXM739606; keggC:C00162), CHO2*, charge 0, SMILES [*]C(=O)O

The same reaction in each source database:
- KEGG: Fatty acid + Hydrogen peroxide <=> 3-Hydroxy fatty acid + H2O

Names: fatty acid:hydroperoxide oxidoreductase (RH-hydroxylating); fatty-acid peroxygenase
EC numbers: 1.11.2.4 (fatty-acid peroxygenase)
Source identifiers: KEGG R09741
MetaNetX MNXR113151
